Relations of Homo sapiens MIR124-1 in Comparative Toxicogenomics Database, through Pathway Commons
Gene-to-gene relations here were derived automatically, often by joining two papers through a shared chemical. They need not mean that one gene acts on the other.

MIR124-1 controls expression of BACE1 [PMID 35426476].
MIR124-1 is affected by arsenite(3-) [PMID 23974009]; benzo[a]pyrene [PMID 27901495]; sodium arsenite [PMID 25879800].